FLNC: pathway-derived functional interactions
Reactome functional interaction network. Organism: Homo sapiens.

- FLNC is functionally linked, without direction, to [same complex, shared input] FBLIM1.